Causal activity model. Organism: Danio rerio.

1. activity of arid1b [mutant phenotype: PMID 37287661]
   is causally upstream of or within swimming behavior [mutant phenotype: PMID 37287661]

2. activity of arid1b [mutant phenotype: PMID 37287661]
   is causally upstream of or within social behavior [mutant phenotype: PMID 37287661]
Other statements:
- arid1b
- molecular_function
- social behavior

Gene products: arid1b

Model: Social behavior enabled by arid1b Drer